A KEGG ortholog group

Pathways
* Two-component system (map02020)
* Quorum sensing (map02024)

Functional classification
* KEGG Orthology (KO) > Brite Hierarchies > Protein families: signaling and cellular processes > Two-component system
* Two-component system > LytTR family > AgrC2-AgrA2 (virulence regulation)

This ortholog is two-component system, LytTR family, response regulator AgrA2.
KEGG ortholog K20340
Symbol: agrA2

Cross-references
* COG: COG0784 COG3279
* GO: 0000156

References
* Darkoh C et al. Toxin synthesis by Clostridium difficile is regulated through quorum signaling. MBio 6:e02569 (2015) doi:10.1128/mBio.02569-14
